A biosynthetic gene cluster
Organism: Nostoc sp. UHCC 0870 (NCBI taxon 2914041)
Biosynthetic class: NRPS, Type I
Locus: CP091913.1, positions 3254779-3292652
Annotation: completeness unknown, quality questionable, entry retired (validation failed).

Genes, in cluster order
- L6494_13750 (UKO95746.1): tetratricopeptide repeat protein
- L6494_13755 (UKO95747.1): FAD-binding oxidoreductase. predicted role: other
- L6494_13760 (UKO95748.1): amino acid adenylation domain-containing protein. predicted role: biosynthetic; domain order FkbH - PCP - Condensation_LCL - AMP-binding - PCP - Epimerization - TIGR01720 - NRPS-COM_Cterm
- L6494_13765 (UKO95749.1): hypothetical protein
- L6494_13770 (UKO95750.1): nuclear transport factor 2 family protein. predicted role: biosynthetic, additional; domains PF07366
- cysC (L6494_13775, UKO95751.1): adenylyl-sulfate kinase. EC 2.7.1.25
- VarC (L6494_13780): Rieske 2Fe-2S domain-containing protein
- fni (L6494_13785, UKO95752.1): type 2 isopentenyl-diphosphate Delta-isomerase. EC 5.3.3.2
- L6494_13790 (UKO95753.1): LysR family transcriptional regulator
- L6494_13795 (UKO95754.1): cupin domain-containing protein
- L6494_13800 (UKO95755.1): SDR family oxidoreductase. predicted role: biosynthetic, additional; domain order PKS_KR
- L6494_13805 (UKO95756.1): amino acid adenylation domain-containing protein. predicted role: biosynthetic; domain order NRPS-COM_Nterm - Condensation_DCL - AMP-binding - PCP - Condensation_LCL - PCP
- L6494_13810 (UKO95757.1): SDR family oxidoreductase. predicted role: biosynthetic, additional; domain order PKS_KR
- L6494_13815 (UKO95758.1): ABC transporter substrate-binding protein. predicted role: transport
- L6494_13820 (UKO95759.1): hypothetical protein
- L6494_13825 (UKO95760.1): hypothetical protein
- L6494_13830 (UKO95761.1): amino acid adenylation domain-containing protein. predicted role: biosynthetic, additional; domain order AMP-binding
- L6494_13835 (UKO95762.1): acyl carrier protein. predicted role: biosynthetic, additional; domain order PP-binding
- L6494_13840 (UKO95763.1): hypothetical protein
- L6494_13845 (UKO95764.1): glycosyltransferase family 4 protein. predicted role: biosynthetic, additional; domains Glycos_transf_1
- L6494_13850 (UKO95765.1): MFS transporter. predicted role: transport
- L6494_13855 (UKO95766.1): ATP-binding cassette domain-containing protein. predicted role: transport
- VarB (UKO95748): Amino acid adenylation domain-containing protein
- VarK (UKO95752): Type 2 isopentenyl-diphosphate Delta-isomerase
- VarD (UKO95753): Bacilysin biosynthesis protein BacA
- VarE (UKO95754): Cupin domain-containing protein
- VarF (UKO95755): SDR family oxidoreductase
- VarG (UKO95756): Non-ribosomal peptide synthetase
- VarN1 (UKO95758): ABC transporter
- VarO (UKO95761): Amino acid adenylation domain-containing protein
- VarP (UKO95762): Acyl carrier protein
- VarQ (UKO95763): MBOAT family protein
- VarI (UKO95764): Glycosyltransferase family 4 protein
- VarN2 (UKO95766): ATP-binding cassette domain-containing protein
- ORF1 (UKO95746): Tetratricopeptide repeat protein
- ORF2 (UKO95747): FAD-binding oxidoreductase
- ORF3 (UKO95749): Hypothetical protein
- ORF4 (UKO95750): Nuclear transport factor 2 family protein
- ORF5 (UKO95751): Adenylyl-sulfate kinase
- ORF6 (UKO95757): SDR family oxidoreductase
- ORF7 (UKO95759): Hypothetical protein
- ORF8 (UKO95760): Hypothetical protein
- ORF9 (UKO95765): Major facilitator superfamily transporter
- ORF10 (UKO95767): Hypothetical protein
- ORF11 (UKO95768): 3-Deoxy-7-phosphoheptulonate synthase

References: PMID 35293909, doi:10.1039/d1ob02454j

This cluster makes Varlaxin 1046A, varlaxin 1022A (MIBiG BGC0002632).

Compounds
- Varlaxin 1046A: C48H66N6O18S, 1046.4154 Da; class Linear; SMILES CC[C@@H](C)[C@@H](NC(=O)C(COS(=O)(=O)O)OC)C(=O)N1[C@H](C(=O)NCCC2=CCN(C(=N)N)C2)C[C@@H]2CC[C@@H](O[C@H]3O[C@H](COC(=O)CC4=CC=C(O)C=C4)[C@@H](O)[C@H](O)[C@H]3OC(=O)CC3=CC=C(O)C=C3)C[C@@H]21; structure evidence: NMR [doi:10.1039/d1ob02454j]; database ids cyanometdb:CyanoMetDB_2265, npatlas:NPA033384
- varlaxin 1022A: C46H66N6O18S, 1022.4154 Da; class Linear; SMILES CC[C@@H](C)[C@@H](NC(=O)C(COS(=O)(=O)O)OC)C(=O)N1[C@H](C(=O)NCCCCN=C(N)N)C[C@@H]2CC[C@@H](O[C@H]3O[C@H](COC(=O)CC4=CC=C(O)C=C4)[C@@H](O)[C@H](O)[C@H]3OC(=O)CC3=CC=C(O)C=C3)C[C@@H]21; structure evidence: NMR [doi:10.1039/d1ob02454j]; database ids cyanometdb:CyanoMetDB_2264, npatlas:NPA033383